An enzyme class
Reactions measured:
- H2O + IMP <-> Phosphate + Inosine
- H2O + XMP <-> Phosphate + Xanthosine
- H2O + GMP <-> Phosphate + Guanosine
- H2O + UMP <-> Phosphate + Uridine
- H2O + CMP <-> Phosphate + Cytidine
- H2O + 3'-Ribonucleotide <-> Phosphate + Nucleoside
- H2O + dAMP <-> Phosphate + Deoxyadenosine
- H2O + AMP <-> Phosphate + Adenosine
- H2O + dGMP <-> Phosphate + Deoxyguanosine
- H2O + dTMP <-> Phosphate + Thymidine
- H2O + dCMP <-> Phosphate + 2'-Deoxycytidine
- H2O + Uridine 3'-phosphate <-> Phosphate + Uridine
- H2O + dUMP <-> Phosphate + 2'-Deoxyuridine
- H2O + Cytidine 3'-phosphate <-> Phosphate + Cytidine
- H2O + Nicotinamide nucleotide <-> Phosphate + N-Ribosylnicotinamide
- H2O + 4-Nitrophenyl phosphate <-> Phosphate + p-Nitrophenol
- H2O + Nicotinate D-ribonucleotide <-> Phosphate + Nicotinate D-ribonucleoside
- H2O + Bis-4-nitrophenyl phosphate <-> 4-Nitrophenyl phosphate + p-Nitrophenol
- H2O + 5'-Ribonucleotide <-> Phosphate + Nucleoside
- ATP + L-2'-Deoxycarbocyclic guanosine <-> ADP + L-2'-Deoxycarbocyclic guanosine 5'-phosphate
- ATP + D-2'-Deoxycarbocyclic guanosine <-> ADP + D-2'-Deoxycarbocyclic guanosine 5'-phosphate
- ADP + H2O <-> Diphosphate + Adenosine
- ATP + H2O <-> Adenosine + Triphosphate
- H2O + 4-Nitrophenyl phenyl phosphonate <-> p-Nitrophenol + Phenyl phosphonate
- H2O + dIMP <-> Phosphate + Deoxyinosine
- H2O + dGDP <-> Phosphate + dGMP

EC 3.1.3.5, 5'-nucleotidase (SABIO-RK enzyme)
Other names: 5'-mononucleotidase; AMPase; UMPase; 5'-AMPase; 5'-ribonucleotide phosphohydrolase; uridine 5'-nucleotidase; 5'-adenylic phosphatase; adenosine 5'-phosphatase; AMP phosphatase; adenosine monophosphatase; snake venom 5'-nucleotidase; thimidine monophosphate nucleotidase; 5'-AMP nucleotidase; AMP phosphohydrolase; IMP 5'-nucleotidase
Class: Hydrolases > Acting on ester bonds > Phosphoric monoester hydrolases